Putrescine biosynthesis via agmatine pathway in Photorhabdus laumondii subsp. laumondii (strain DSM 15139 / CIP 105565 / TT01) (Photorhabdus luminescens subsp. laumondii)

Class: Amine and polyamine biosynthesis

Sub-pathway: putrescine from agmatine
Step 1 of 1: Agmatinase, gene speB (plu3680), UniProt Q7N122, EC 3.5.3.11
  agmatine + H2O = urea + putrescine [RHEA:13929]
  Cofactors: Mn(2+)
  Function: Catalyzes the formation of putrescine from agmatine.
  Evidence for the pathway: by sequence model
